Organism: Homo sapiens
EC: 1.3.3.3
Location: Mitochondrion intermembrane space
General function: Involved in coproporphyrinogen oxidase activity
Specific function: Key enzyme in heme biosynthesis. Catalyzes the oxidative decarboxylation of propionic acid side chains of rings A and B of coproporphyrinogen III.
Domains: Coprogen_oxidas (PF01218)

Reactions
reaction R03220 (experimental data)

Pathways
Acute Intermittent Porphyria (SMP00344); Congenital Erythropoietic Porphyria (CEP) or Gunther Disease (SMP00345); Hereditary Coproporphyria (HCP) (SMP00342); Porphyria Variegata (PV) (SMP00346); Porphyrin and chlorophyll metabolism (map00860); Porphyrin Metabolism (SMP00024); protoporphyrin-IX biosynthesis

Associated metabolites
Heme; Formyl-CoA; Protoporphyrinogen IX; Protoporphyrin IX; Coproporphyrinogen III; Coproporphyrin III; Oxygen; Carbon dioxide; Water; Hydrogen Ion

Gene Ontology
Biological process: small molecule metabolic process; response to methylmercury; response to arsenic-containing substance; response to insecticide; heme biosynthetic process; protoporphyrinogen IX biosynthetic process; response to iron ion; response to lead ion
Cellular component: mitochondrial inner membrane; mitochondrial intermembrane space
Function: catalytic activity; oxidoreductase activity; oxidoreductase activity, acting on the ch-ch group of donors; oxidoreductase activity, acting on the ch-ch group of donors, oxygen as acceptor; coproporphyrinogen oxidase activity
Molecular function: protein homodimerization activity; coproporphyrinogen oxidase activity
Process: metabolic process; nitrogen compound metabolic process; tetrapyrrole metabolic process; porphyrin metabolic process; oxidation reduction; porphyrin biosynthetic process

References
PMID 14702039, PMID 15489334, PMID 7987309, PMID 8286403, PMID 8159699, PMID 12862310, PMID 16176984, PMID 8012360, PMID 7849704, PMID 7757079, PMID 9048920, PMID 8990017, PMID 9298818, PMID 9888388, PMID 12181641, PMID 15896662, PMID 16398658

Protein: Coproporphyrinogen-III oxidase, mitochondrial (gene CPOX, UniProt P36551, HMDBP00251, locus 3q12); also called COX, Coprogen oxidase, Coproporphyrinogenase